MNXR199433: nitrobenzene nitroreductase

Reaction: nitrofurantoin (MNXM1136064) + 2 H(+) (MNXM1) + 2 NADPH (MNXM738702) = 1-[(E)-{[5-(hydroxyamino)furan-2-yl]methylidene}amino]imidazolidine-2,4-dione (MNXM1559554) + 2 NADP(+) (MNXM5) + H2O (WATER)
Mass and charge balanced.
Compounds:
- nitrofurantoin (MNXM1136064; chebi:71415), C8H6N4O5, charge 0, SMILES O=C1CN(/N=C/C2=CC=C([N+](=O)[O-])O2)C(=O)N1
- H(+) (MNXM1; mnx:PROTON), H, charge 1, SMILES [H+]
- NADPH (MNXM738702; chebi:57783), C21H26N7O17P3, charge -4, SMILES NC(=O)C1=CN([C@@H]2O[C@H](COP(=O)([O-])OP(=O)([O-])OC[C@H]3O[C@@H](N4C=NC5=C4N=CN=C5N)[C@H](OP(=O)([O-])[O-])[C@@H]3O)[C@@H](O)[C@H]2O)C=CC1
- 1-[(E)-{[5-(hydroxyamino)furan-2-yl]methylidene}amino]imidazolidine-2,4-dione (MNXM1559554; metacycM:CPD-24855), C8H8N4O4, charge 0, SMILES O=C1CN(/N=C/C2=CC=C(NO)O2)C(=O)N1
- NADP(+) (MNXM5; chebi:58349), C21H25N7O17P3, charge -3, SMILES NC(=O)C1=CC=C[N+]([C@@H]2O[C@H](COP(=O)([O-])OP(=O)([O-])OC[C@H]3O[C@@H](N4C=NC5=C4N=CN=C5N)[C@H](OP(=O)([O-])[O-])[C@@H]3O)[C@@H](O)[C@H]2O)=C1
- H2O (WATER; mnx:WATER), H2O, charge 0, SMILES [H]O[H]
EC numbers: 1.7.1.16 (nitrobenzene nitroreductase)

The same reaction in each source database:
- MetaCyc RXN-22621: 1-[(E)-{[5-(hydroxyamino)furan-2-yl]methylidene}amino]imidazolidine-2,4-dione + 2 NADP+ + H2O <= nitrofurantoin + 2 NADPH + 2 H+
